RHEA:19165: diglucosyl diacylglycerol synthase (1,2-linking)

Enzyme classification: EC 2.4.1.208, diglucosyl diacylglycerol synthase (1,2-linking)
Equation: a 1,2-diacyl-3-O-(alpha-D-glucopyranosyl)-sn-glycerol + UDP-alpha-D-glucose = a 1,2-diacyl-3-O-[alpha-D-glucosyl-(1-> 2)-alpha-D-glucosyl]-sn-glycerol + UDP + H(+)
Left side:
- a 1,2-diacyl-3-O-(alpha-D-glucopyranosyl)-sn-glycerol [1,2-diacyl-3-O-(α-D-glucosyl)-sn-glycerol]: CHEBI:17670; formula C11H16O10R2, charge 0; SMILES *C(=O)OC[C@H](CO[C@H]1O[C@H](CO)[C@@H](O)[C@H](O)[C@H]1O)OC(*)=O
- UDP-alpha-D-glucose [UDP-α-D-glucose(2−)]: CHEBI:58885; formula C15H22N2O17P2, charge -2; SMILES O=c1ccn([C@@H]2O[C@H](COP(=O)([O-])OP(=O)([O-])O[C@H]3O[C@H](CO)[C@@H](O)[C@H](O)[C@H]3O)[C@@H](O)[C@H]2O)c(=O)[nH]1
Right side:
- a 1,2-diacyl-3-O-[alpha-D-glucosyl-(1-> 2)-alpha-D-glucosyl]-sn-glycerol [1,2-diacyl-3-O-[α-D-glucosyl-(1→ 2)-α-D-glucosyl]-sn-glycerol]: CHEBI:76166; formula C17H26O15R2, charge 0; SMILES *C(=O)OC[C@H](CO[C@H]1O[C@H](CO)[C@@H](O)[C@H](O)[C@H]1O[C@H]1O[C@H](CO)[C@@H](O)[C@H](O)[C@H]1O)OC(*)=O
- UDP [UDP(3−)]: CHEBI:58223; formula C9H11N2O12P2, charge -3; SMILES O=c1ccn([C@@H]2O[C@H](COP(=O)([O-])OP(=O)([O-])[O-])[C@@H](O)[C@H]2O)c(=O)[nH]1
- H(+) [hydron]: CHEBI:15378; formula H, charge 1; SMILES [H+]
Reaction SMILES (left to right): *C(=O)OC[C@H](CO[C@H]1O[C@H](CO)[C@@H](O)[C@H](O)[C@H]1O)OC(*)=O.O=C1C=CN([C@@H]2O[C@H](COP(=O)([O-])OP(=O)([O-])O[C@H]3O[C@H](CO)[C@@H](O)[C@H](O)[C@H]3O)[C@@H](O)[C@H]2O)C(=O)N1>>*C(=O)OC[C@H](CO[C@H]1O[C@H](CO)[C@@H](O)[C@H](O)[C@H]1O[C@H]1O[C@H](CO)[C@@H](O)[C@H](O)[C@H]1O)OC(*)=O.O=C1C=CN([C@@H]2O[C@H](COP(=O)([O-])OP(=O)([O-])[O-])[C@@H](O)[C@H]2O)C(=O)N1.[H+]
Status: approved, chemically balanced.
Gene Ontology function: GO:0047257 diglucosyl diacylglycerol synthase activity
Cross-references: MetaCyc 2.4.1.208-RXN; KEGG R05164

Enzymes curated in Swiss-Prot (1 proteins, 1 organisms):
- Acholeplasma laidlawii: dgs, Processive diacylglycerol alpha-glucosyltransferase (Q8KQL6; experimental; PMID:10220338, PMID:12464611, PMID:1533160)

Literature: PMID:8756472
